FMN biosynthesis in Lodderomyces elongisporus (strain ATCC 11503 / CBS 2605 / JCM 1781 / NBRC 1676 / NRRL YB-4239) (Yeast) (Saccharomyces elongisporus)

Class: Cofactor biosynthesis

Sub-pathway: FMN from riboflavin (ATP route)
Step 1 of 1: Riboflavin kinase, gene FMN1, UniProt A5E1A0, EC 2.7.1.26
  riboflavin + ATP = FMN + ADP + H(+) [RHEA:14357]
  Cofactors: Zn(2+), Mg(2+)
